Organism: Homo sapiens
Source: DisGeNet, disease

Members (3):
FCGR3A, FCGR3B, ITGAM

Category: Lupus Vasculitis, Central Nervous System